Relations of Homo sapiens SPINK9 in Comparative Toxicogenomics Database, through Pathway Commons
Pathway Commons computed the links between genes from records about chemicals. Many just mean that two genes share a chemical or a treatment in the cited papers.

SPINK9 is affected by CGP 52608 [PMID 28238834]; Lactic Acid [PMID 30851411].
SPINK9 is in a complex with RORA.